Regulon: Zur regulon
Species: Saccharopolyspora erythraea NRRL 2338
Database: RegPrecise 3
Biological process: Zinc homeostasis
Effector: Zinc ion, (Zn2+)
Regulator family: FUR
Regulator locus tag: SACE_1498
Regulog: Zur - Actinobacteria
Regulator type: Transcription factor
Regulation mode: repressor
Size: 11 genes in 4 operons
Method: comparative genomics reconstruction; positions are relative to the first gene's start codon

Regulated operons:
Operon znuA-znuC-znuB
  Site: ACATGACAACGGTTTCCGTTA at -69 (score 5)
  znuA (SACE_0453): Zinc ABC transporter, periplasmic-binding protein ZnuA
  znuC (SACE_0452): Zinc ABC transporter, ATP-binding protein ZnuC
  znuB (SACE_0451): Zinc ABC transporter, inner membrane permease protein ZnuB
Operon rpmB2-rpmG2-rpsN2-rpsR2
  Site: TAATGAAAACGGATGTCGTTA at -35 (score 5.5)
  rpmB2 (SACE_0754): LSU ribosomal protein L28p
  rpmG2 (SACE_0753): LSU ribosomal protein L33p
  rpsN2 (SACE_0752): SSU ribosomal protein S14p (S29e)
  rpsR2 (SACE_0751): SSU ribosomal protein S18p
Operon yciC-rpmE2-rpmF2
  Sites: TAACGACATCCGTTTTCATTA at -66 (score 5.5); AAATGAAAACCGTTGCCGACT at -12 (score 5)
  yciC (SACE_0755): Putative metal chaperone, involved in Zn homeostasis, GTPase of COG0523 family
  rpmE2 (SACE_0756): LSU ribosomal protein L31p
  rpmF2 (SACE_0757): LSU ribosomal protein L32p
Operon rpmJ2
  Sites: AGTTGGTAACGATAATCATTA at -70 (score 4.8); TAACGATAATCATTATCGTCT at -64 (score 4.9)
  rpmJ2 (SACE_4627): 50S ribosomal protein L36
